Organism: Mus musculus
Source: PhosphoSitePlus regulatory sites

Modified sites with a known effect (12):
- S177 phosphorylation: AKELDQGsLCTSFVG | domain Pkinase | function: activity, induced; intracellular localization; phosphorylation; enzymatic activity, induced | process: cell differentiation, induced; transcription, induced | note: induces NFKB phosphorylation; induces IkBa degradation; constituvely active IKKE (EE mutant)  phosphorylates S26 BAD; osteoclast differentiation | PMID 20534585; 23332762; 36896602; 36914767
- S181 phosphorylation: DQGSLCTsFVGTLQY | domain Pkinase | function: activity, induced; molecular association, regulation; intracellular localization; phosphorylation; enzymatic activity, induced | process: apoptosis, altered; cell differentiation, induced; transcription, induced | protein binding: PPP2R3C (induced) | note: induces NFKB phosphorylation; induces IkBa degradation | PMID 18497757; 20534585; 20925653; 23332762; 36309088; 36896602; 36914767
- Y188 phosphorylation: SFVGTLQyLAPELLE | domain Pkinase | function: phosphorylation; enzymatic activity, induced | process: cell differentiation, induced; signaling pathway regulation | note: Y188/199 of IKK? and Y179 TBK1 phosphorylation induce activation of TLR signaling; osteoclast differentiation | PMID 20534585; 30514903
- Y199 phosphorylation: ELLEQQKyTVTVDYW | domain Pkinase | function: phosphorylation; enzymatic activity, induced | process: cell differentiation, induced; signaling pathway regulation | note: Y188/199 of IKK? and Y179 TBK1 phosphorylation induce activation of TLR signaling; osteoclast differentiation | PMID 20534585; 30514903
- K238 ubiquitylation: WHSKVRQkSEVDIVV | function: molecular association, regulation; phosphorylation | protein binding: NFkB-p105 (disrupted) | note: ubiquitylation inhibits phosphorylation of p105 | PMID 33523871
- S679 phosphorylation: SPDSMNVsRLSHPGQ | function: molecular association, regulation; phosphorylation | protein binding: PPP2R3C (induced) | note: interaction with PPP2R3C (aka G4-1) downregulates IKK-beta activity;  S181 phosphorylation increased in S679/682/689/692/697/701/705A mutant | PMID 20925653
- S682 phosphorylation: SMNVSRLsHPGQLMS | function: molecular association, regulation; phosphorylation | protein binding: PPP2R3C (induced) | note: interaction with PPP2R3C (aka G4-1) downregulates IKK-beta activity;  S181 phosphorylation increased in S679/682/689/692/697/701/705A mutant | PMID 20925653
- S689 phosphorylation: SHPGQLMsQPSSACD | function: molecular association, regulation; phosphorylation | protein binding: PPP2R3C (induced) | note: interaction with PPP2R3C (aka G4-1) downregulates IKK-beta activity;  S181 phosphorylation increased in S679/682/689/692/697/701/705A mutant | PMID 20925653
- S692 phosphorylation: GQLMSQPsSACDSLP | function: molecular association, regulation; phosphorylation | protein binding: PPP2R3C (induced) | note: interaction with PPP2R3C (aka G4-1) downregulates IKK-beta activity;  S181 phosphorylation increased in S679/682/689/692/697/701/705A mutant | PMID 20925653
- S697 phosphorylation: QPSSACDsLPESDKK | function: molecular association, regulation; phosphorylation | protein binding: PPP2R3C (induced) | note: interaction with PPP2R3C (aka G4-1) downregulates IKK-beta activity;  S181 phosphorylation increased in S679/682/689/692/697/701/705A mutant | PMID 20925653
- S701 phosphorylation: ACDSLPEsDKKSEEL | function: molecular association, regulation; phosphorylation | protein binding: PPP2R3C (induced) | note: interaction with PPP2R3C (aka G4-1) downregulates IKK-beta activity;  S181 phosphorylation increased in S679/682/689/692/697/701/705A mutant | PMID 20925653
- S705 phosphorylation: LPESDKKsEELVAEA | function: molecular association, regulation; phosphorylation | protein binding: PPP2R3C (induced) | note: interaction with PPP2R3C (aka G4-1) downregulates IKK-beta activity;  S181 phosphorylation increased in S679/682/689/692/697/701/705A mutant | PMID 20925653

Protein: Ikbkb (inhibitor of kappaB kinase beta)
Protein type: EC 2.7.11.10; KINASE; Kinase, protein; Protein kinase, Other; Protein kinase, Ser/Thr (non-receptor)
UniProt: O88351
